Transport Inner Membrane in Escherichia coli O157:H7 str. EC4115
Subsystem of iECH74115_1262, a genome-scale metabolic model of Escherichia coli O157:H7 str. EC4115. It holds 5 reactions and 2 genes.

1. Tartrate facilitated transport periplasm (TARTRtpp)
   L-tartrate [periplasm] <-> L-tartrate [cytosol]

2. L cystine uptake via ABC system periplasm (CYSIabcpp), EC 3.6.3.21
   ATP [cytosol] + L Cystine [periplasm] + H2O [cytosol] -> ADP [cytosol] + L Cystine [cytosol] + H+ [cytosol] + Phosphate [cytosol]

3. Aminoimidazole riboside facilitated transport periplasm (AIRStpp)
   Aminoimidazole-riboside [periplasm] <-> Aminoimidazole-riboside [cytosol]

4. Oxaloacetate transport via proton symport 2 H  periplasm (OAAt2_2pp)
   2 H+ [periplasm] + Oxaloacetate [periplasm] -> 2 H+ [cytosol] + Oxaloacetate [cytosol]
   Genes: dctA [ECH74115_4892]

5. 4 hydroxyphenylacetate transport in via proton symport periplasm (4HOXPACt2pp)
   4-Hydroxyphenylacetate [periplasm] + H+ [periplasm] -> 4-Hydroxyphenylacetate [cytosol] + H+ [cytosol]
   Genes: ECH74115_3387

Genes: dctA, ECH74115_3387